Olfr889 (MGI:MGI:3030723)
Organism: Mus musculus
Type: Gene Ontology causal activity model

Annotated activities:
- Or8b40 acts causally upstream of or within G protein-coupled receptor signaling pathway [sequence alignment: PMID 14611657]
- Or8b40 acts causally upstream of or within sensory perception of smell [sequence alignment: PMID 14611657]
- Or8b40 has olfactory receptor activity [sequence alignment: PMID 14611657]
Other statements:
- Or8b40 (located in membrane) [sequence alignment: PMID 14611657]